Organism: Homo sapiens

Regulation collected from pathway and interaction resources:
- TGFB1 (Transforming growth factor beta-1 proprotein) activates [this gene product] [ACSN, CancerCellMap, CellCall, CellTalkDB, Cui2007, DIP, DLRP, EMBRACE, Fantom5, Guide2Pharma, HINT, HPMR, HPRD, InnateDB, IntAct, KEGG, Lit-BM-17, NetPath, Ramilowski2015, SIGNOR, SPIKE, STRING, UniProt, connectomeDB2020, iTALK; PMID 10716993, 12809600, 7935686, 11382746, 12729750, 8106553, 10026191, 7706250, 7878020, 9261125, 20207738, 20860622, 21054789, 21441952, 35443807, 7521335, 8389764, 15034927, 18382895, 20856203, 11157754, 8242742, 11323414, 1333888, 8047140, 1310899, 26194464, 7852346, 10678166, 11013220, 11133108, 11274345, 11278410, 11279127, 11792802, 12154066, 12717440, 12724770, 12738796, 12767520, 14557817, 15003992, 15099563, 15265520, 15282297, 15548370, 15653932, 15761148, 15761153, 16127449, 16200688, 16424049, 16446785, 16474430, 16572188, 17070508, 17404308, 17673906, 17768418, 17934056, 17979848, 18423981, 18490733, 18758450, 18855897, 18922473, 19010789, 19038247, 19050695, 19109155, 19732719, 19747910, 19920116, 20060931, 20519943, 20538542, 20616810, 20644162, 21041659, 21071413, 21098712, 21278795, 21372296, 21614932, 21900405, 22315516, 22703233, 22710166, 22874531, 22943793, 22949611, 23034983, 23070005, 23331499, 23784029, 24132110, 24336330, 24403530, 26192618, 26201938, 26966341, 2871107, 7594497, 8515656, 9311995, 9865696]
- [this gene product] ([this gene product]) activates (majority of sources) or inhibits [this gene product] [CancerCellMap, DIP, HINT, HPRD, InnateDB, MPPI, NetPath, PhosphoSite, SIGNOR, SPIKE, iPTMnet, phosphoELM; PMID 7878020, 9155023, 9169454, 10026191, 11163210, 11279102, 7521335, 7890683, 9472030, 12015308, 10716993, 11278251, 11323414, 11387212, 11483955, 12000714, 12429842, 15221015, 17673906, 7566156, 8047140, 9435577, 9463378, 9865696, 9926943, 20091742, 24782546]
- TGFBR1 (TGF-beta receptor type-1) activates or inhibits [this gene product] [BioGRID, Cellinker, Cui2007, DIP, HINT, HPRD, InnateDB, KEGG, Lit-BM-17, NetPath, PhosphoPoint, SPIKE, Wang; PMID 25825445, 24319055, 10026191, 23868260, 7878020, 11483955, 14612425, 18243111, 20207738, 33961781, 7890683, 8576253, 19556242, 19758997, 21791611, 11124802, 11278251, 11323414, 11387212, 15221015, 7566156, 8047140, 9463378, 10716993]
- TGFB3 (Transforming growth factor beta-3 proprotein) activates [this gene product] [BioGRID, CancerCellMap, CellCall, CellTalkDB, Cui2007, DIP, DLRP, Fantom5, Guide2Pharma, HINT, HPMR, HPRD, InnateDB, IntAct, Lit-BM-17, NetPath, Ramilowski2015, SIGNOR, SPIKE, STRING, UniProt, connectomeDB2020, iTALK, scConnect; PMID 11850637, 12729750, 11382746, 7878020, 29170498, 18243111, 21423151, 7852346, 8106553, 15017149, 11157754, 9872992, 17145710, 16446785, 18988627, 21071413, 23180781, 23331499]
- TGFB2 (Transforming growth factor beta-2 proprotein) activates [this gene product] [CellCall, CellTalkDB, Cui2007, DLRP, EMBRACE, Fantom5, Guide2Pharma, HINT, HPMR, HPRD, KEGG, NetPath, Ramilowski2015, SIGNOR, SPIKE, STRING, SignaLink3, UniProt, connectomeDB2020, iTALK; PMID 11157754, 12809600, 8106553, 28192420, 28228478, 12729750, 1310899, 16446785, 21071413, 23331499]
- SRC (Proto-oncogene tyrosine-protein kinase Src) activates [this gene product] [PhosphoSite, REACH, RLIMS-P, SIGNOR, SignaLink3, Sparser, iPTMnet; PMID 16859511, 17440088, 19114990, 21532881, 26357075, 26849234, 34193161, 23331499]
- SMURF1 (E3 ubiquitin-protein ligase SMURF1) inhibits [this gene product] [ACSN, BioGRID, CancerCellMap, NetPath, SIGNOR, Wang; PMID 15761148, 21572392, 22949611, 27048878, 11278251, 15221015, 22298955]
- ACVRL1 (Activin receptor type-1-like) acts on [this gene product] [Cui2007, DIP, HINT, HPRD, InnateDB, NetPath, PhosphoPoint, SPIKE, Wang; PMID 10187774, 23868260, 10716993, 18333754]
- DAB2 (Disabled homolog 2) activates [this gene product] [CancerCellMap, Cui2007, HPRD, NetPath, SPIKE, SignaLink3, Wang; PMID 11387212, 16713569, 23331499]
- DAXX (Death domain-associated protein 6) activates [this gene product] [CancerCellMap, HPRD, Lit-BM-17, NetPath, SIGNOR, SPIKE, SignaLink3, Wang; PMID 11483955, 17145710, 23331499]
- EIF3I (Eukaryotic translation initiation factor 3 subunit I) activates [this gene product] [CancerCellMap, Cui2007, HPRD, NetPath, SIGNOR, SPIKE; PMID 7566156, 11781097, 9774674]
- SMAD7 (SMAD family member 7) activates [this gene product] [CancerCellMap, Cui2007, HPRD, NetPath, Wang; PMID 11278251, 11163210, 15221015]
- SMURF2 (E3 ubiquitin-protein ligase SMURF2) inhibits [this gene product] [NetPath, SIGNOR, Wang; PMID 15221015, 11163210, 22298955]
- SMAD2 (SMAD family member 2) inhibits [this gene product] [InnateDB, NetPath, Wang; PMID 8980228, 9463378]
- BMP8A (Bone morphogenetic protein 8A) acts on [this gene product] [connectomeDB2020; PMID 28465413]
- CDK1 (Cyclin-dependent kinase 1) acts on [this gene product] [CancerCellMap, HPRD, NetPath, PhosphoPoint; PMID 9926943]
- CGN (Cingulin) acts on [this gene product] [CellTalkDB, Fantom5, STRING, iTALK; PMID 32196115]
- HSP90AA1 (Heat shock protein HSP 90-alpha) activates [this gene product] [SIGNOR; PMID 18591668]
- OCLN (Occludin) acts on [this gene product] [Cellinker; PMID 17916321]
- PAK1 (Serine/threonine-protein kinase PAK 1) acts on [this gene product] [HPRD, PhosphoPoint; PMID 15761153]
- PPP2R2B (Serine/threonine-protein phosphatase 2A 55 kDa regulatory subunit B beta isoform) acts on [this gene product] [Cellinker; PMID 24319055]
- SMAD3 (SMAD family member 3) inhibits [this gene product] [HPRD, Wang; PMID 8774881]
- TSSK1B (Testis-specific serine/threonine-protein kinase 1) acts on [this gene product] [HPRD, PhosphoPoint; PMID 15761153]
- ZFYVE9 (Zinc finger FYVE domain-containing protein 9) inhibits [this gene product] [CancerCellMap, Cui2007, HPRD, NetPath, SPIKE, Wang; PMID 9865696]
- Signalling regulators without a cited paper, each inhibits [this gene product]: BAMBI, CCN2, FKBP1A [Wang]
- Signalling regulators without a cited paper, each activates [this gene product]: CPAP [KEGG]; PDPK1 [Wang]
- Signalling regulators without a cited paper, each acts on [this gene product]: GDF15 [CellChatDB]; RPS27A, UBB, UBC [Reactome]; UBA52 [Fantom5, Reactome, iTALK]
- SP1 (Transcription factor Sp1) induces transcription of [this gene product] [ExTRI, TFactS, TRRD, TRRUST, DoRothEA confidence A; PMID 10766860, 10982796, 11507078, 11687969, 12750289, 15647279, 15895377, 15905358, 18053089, 22028617, 9632722]
- ELF3 (ETS-related transcription factor Elf-3) induces transcription of [this gene product] [ExTRI, GOA, NTNU.Curated; PMID 10644990, 11313868, 11893733, 14582709, 14976186, 9417054]
- EGR1 (Early growth response protein 1) represses transcription of [this gene product] [ExTRI, GEREDB, Pavlidis2021, RegNetwork, TRED, TRRUST, DoRothEA confidence A; PMID 10982796, 12237943, 20621662]
- EWSR1 (RNA-binding protein EWS) represses transcription of [this gene product] [ExTRI, TRRUST; PMID 10508522, 10749119, 14534527]
- FLI1 (Friend leukemia integration 1 transcription factor) activates (majority of sources) or inhibits [this gene product] [ARACNe-GTEx, ExTRI, GEREDB, RegNetwork, TRED, TRRUST, DoRothEA confidence A; PMID 10508522, 10749119, 14534527]
- FOSB+JUN complex induces transcription of [this gene product] [ExTRI, TFactS; PMID 11741970, 12447993, 12841849]
- FOSB+JUNB complex induces transcription of [this gene product] [ExTRI, TFactS; PMID 11741970, 12447993, 12841849]
- FOSB+JUND complex induces transcription of [this gene product] [ExTRI, TFactS; PMID 11741970, 12447993, 12841849]
- FOSL1+JUN complex induces transcription of [this gene product] [ExTRI, TFactS; PMID 11741970, 12447993, 12841849]
- FOSL1+JUNB complex induces transcription of [this gene product] [ExTRI, TFactS; PMID 11741970, 12447993, 12841849]
- FOSL1+JUND complex induces transcription of [this gene product] [ExTRI, TFactS; PMID 11741970, 12447993, 12841849]
- FOSL2+JUN complex induces transcription of [this gene product] [ExTRI, TFactS; PMID 11741970, 12447993, 12841849]
- FOSL2+JUNB complex induces transcription of [this gene product] [ExTRI, TFactS; PMID 11741970, 12447993, 12841849]
- FOSL2+JUND complex induces transcription of [this gene product] [ExTRI, TFactS; PMID 11741970, 12447993, 12841849]
- FOS+JUN complex induces transcription of [this gene product] [ExTRI, TFactS; PMID 11741970, 12447993, 12841849]
- FOS+JUNB complex induces transcription of [this gene product] [ExTRI, TFactS; PMID 11741970, 12447993, 12841849]
- FOS+JUND complex induces transcription of [this gene product] [ExTRI, TFactS; PMID 11741970, 12447993, 12841849]
- JUN complex induces transcription of [this gene product] [ExTRI, TFactS; PMID 11741970, 12447993, 12841849]
- JUNB complex induces transcription of [this gene product] [ExTRI, TFactS; PMID 11741970, 12447993, 12841849]
- JUNB+JUND complex induces transcription of [this gene product] [ExTRI, TFactS; PMID 11741970, 12447993, 12841849]
- JUND complex induces transcription of [this gene product] [ExTRI, TFactS; PMID 11741970, 12447993, 12841849]
- JUN+JUNB complex induces transcription of [this gene product] [ExTRI, TFactS; PMID 11741970, 12447993, 12841849]
- JUN+JUND complex induces transcription of [this gene product] [ExTRI, TFactS; PMID 11741970, 12447993, 12841849]
- ATF1 (Cyclic AMP-dependent transcription factor ATF-1) induces transcription of [this gene product] [ExTRI, NTNU.Curated; PMID 10567368, 9694866]
- CREB1 (Cyclic AMP-responsive element-binding protein 1) induces transcription of [this gene product] [ExTRI, NTNU.Curated; PMID 10567368, 20629536]
- ETS1 (Protein C-ets-1) induces transcription of [this gene product] [ARACNe-GTEx, PAZAR, RegNetwork, TRED, TRRUST, DoRothEA confidence A; PMID 10508522, 14976186]
- AR (Androgen receptor) regulates transcription of [this gene product] [HTRIdb; PMID 20610535]
- CEBPA (CCAAT/enhancer-binding protein alpha) represses transcription of [this gene product] [ExTRI, NTNU.Curated, PAZAR, DoRothEA confidence D; PMID 24284203]
- E2F4 (Transcription factor E2F4) regulates transcription of [this gene product] [HTRIdb; PMID 17531812]
- ERG (Transcriptional regulator ERG) induces transcription of [this gene product] [ARACNe-GTEx, ExTRI, NTNU.Curated, RegNetwork, TRED, DoRothEA confidence D; PMID 10749119]
- ETV1 (ETS translocation variant 1) induces transcription of [this gene product] [ExTRI, NTNU.Curated; PMID 10749119]
- ETV4 (ETS translocation variant 4) induces transcription of [this gene product] [ExTRI, GEREDB, NTNU.Curated, RegNetwork, TRED, TRRUST, DoRothEA confidence A; PMID 14976186]
- FOXO3 (Forkhead box protein O3) induces transcription of [this gene product] [ExTRI, NTNU.Curated; PMID 12011061]
- FOXP3 (Forkhead box protein P3) regulates transcription of [this gene product] [HTRIdb; PMID 20554955]
- HDAC2 (Histone deacetylase 2) represses transcription of [this gene product] [TRRUST; PMID 19088080]
- KLF14 (Krueppel-like factor 14) represses transcription of [this gene product] [ExTRI, SIGNOR, TRRUST, DoRothEA confidence D; PMID 19088080]
- MEIS1 (Homeobox protein Meis1) represses transcription of [this gene product] [ExTRI, NTNU.Curated; PMID 22028617]
- MEIS2 (Homeobox protein Meis2) represses transcription of [this gene product] [NTNU.Curated; PMID 22028617]
- SIN3A (Paired amphipathic helix protein Sin3a) represses transcription of [this gene product] [IntAct; PMID 19088080]
- SMAD3 (SMAD family member 3) induces transcription of [this gene product] [ExTRI, NTNU.Curated; PMID 16713975]
- SNAI2 (Zinc finger protein SNAI2) represses transcription of [this gene product] [ExTRI, NTNU.Curated; PMID 22028892]
- SP6 (Transcription factor Sp6) represses transcription of [this gene product] [IntAct, SIGNOR, DoRothEA confidence D; PMID 19088080]
- SPI1 (Transcription factor PU.1) induces transcription of [this gene product] [ExTRI, PAZAR, RegNetwork, TRED, DoRothEA confidence A; PMID 14976186]
- USF1 (Upstream stimulatory factor 1) induces transcription of [this gene product] [ExTRI, NTNU.Curated; PMID 10567368]
- hsa-miR-17-5p targets the mRNA of [this gene product] [miRTarBase; PMID 20940405, 25011053, 27120811, 27508097, 37024636]
- hsa-miR-20;hsa-miR-20a targets the mRNA of [this gene product] [miRTarBase; PMID 20940405, 26729221, 27080303, 27508097, 32117757]
- hsa-miR-21 targets the mRNA of [this gene product] [miRTarBase, miRecords; PMID 18829576, 19816956, 19906824, 22072622, 27388239]
- hsa-miR-9 targets the mRNA of [this gene product] [miRTarBase; PMID 25024357, 26315535, 27274768, 27756824, 32612392]
- hsa-miR-145 targets the mRNA of [this gene product] [miRTarBase; PMID 23986572, 25323858, 27388239]
- hsa-miR-19a targets the mRNA of [this gene product] [miRTarBase; PMID 25443138, 27080303, 27098600]
- hsa-miR-19b-3p targets the mRNA of [this gene product] [miRTarBase; PMID 27098600, 28083843, 31591389]
- hsa-miR-373-3p targets the mRNA of [this gene product] [miRTarBase; PMID 22020335, 33955122, 34643247]
- hsa-miR-93 targets the mRNA of [this gene product] [miRTarBase; PMID 24606633, 32849363, 33448310]
- hsa-miR-26a-5p targets the mRNA of [this gene product] [miRTarBase, miRecords; PMID 33857357, 16461460]
- hsa-miR-372-3p targets the mRNA of [this gene product] [miRTarBase; PMID 21490602, 22020335]
- hsa-miR-106a targets the mRNA of [this gene product] [miRTarBase; PMID 22912877]
- hsa-miR-130a targets the mRNA of [this gene product] [miRTarBase; PMID 27304191]
- hsa-miR-142-5p targets the mRNA of [this gene product] [miRTarBase; PMID 26572508]
- hsa-miR-155* targets the mRNA of [this gene product] [miRTarBase; PMID 33500705]
- hsa-miR-18a-5p targets the mRNA of [this gene product] [miRTarBase; PMID 28131417]
- hsa-miR-204-5p targets the mRNA of [this gene product] [miRTarBase; PMID 20056717]
- hsa-miR-211 targets the mRNA of [this gene product] [miRTarBase; PMID 24039954]
- hsa-miR-25-3p targets the mRNA of [this gene product] [miRTarBase; PMID 33070258]
- hsa-miR-27a targets the mRNA of [this gene product] [miRTarBase; PMID 38372101]
- hsa-miR-302b targets the mRNA of [this gene product] [miRTarBase; PMID 21490602]
- hsa-miR-34a targets the mRNA of [this gene product] [ncRDeathDB; PMID 25501507]
- hsa-miR-34a* targets the mRNA of [this gene product] [ncRDeathDB; PMID 25501507]
- hsa-miR-34b;hsa-miR-34b* targets the mRNA of [this gene product] [miRTarBase; PMID 22336710]
- hsa-miR-370-3p targets the mRNA of [this gene product] [miRTarBase; PMID 21666718]
- hsa-miR-411 targets the mRNA of [this gene product] [miRTarBase; PMID 34169675]
- hsa-miR-587 targets the mRNA of [this gene product] [miRTarBase; PMID 31721529]
- hsa-miR-590 targets the mRNA of [this gene product] [miRTarBase; PMID 19398468]
- hsa-miR-655-3p targets the mRNA of [this gene product] [miRTarBase; PMID 23690952]
- Small molecules without a cited paper, each acts on [this gene product]: 60838 [CancerDrugsDB]
- Phosphorylation at Ser213 by [this gene product] [HPRD, KEA, PhosphoSite, SIGNOR, phosphoELM; PMID 9155023]
- Phosphorylation at Ser238 by [this gene product] [HPRD, KEA, PhosphoSite, phosphoELM; PMID 9155023]
- Phosphorylation at Tyr259 by [this gene product] [KEA, PhosphoSite, SIGNOR, phosphoELM; PMID 9169454]
- Phosphorylation at Tyr284 by SRC [PhosphoSite, REACH, RLIMS-P, SIGNOR, Sparser; PMID 16859511, 17440088, 19114990, 21532881, 26357075, 26849234, 34193161]; [this gene product] [HPRD, KEA, PhosphoSite, phosphoELM; PMID 9169454]
- Phosphorylation at Tyr309 by SRC [PhosphoSite]
- Phosphorylation at Tyr336 by [this gene product] [KEA, PhosphoSite, SIGNOR, phosphoELM; PMID 9169454]
- Phosphorylation at Tyr361 by [this gene product] [HPRD, KEA, PhosphoSite, phosphoELM; PMID 9169454]
- Phosphorylation at Ser409 by [this gene product] [HPRD, KEA, PhosphoSite, SIGNOR, phosphoELM; PMID 9155023]
- Phosphorylation at Ser416 by [this gene product] [HPRD, KEA, PhosphoSite, SIGNOR, phosphoELM; PMID 9155023, 9169454]
- Phosphorylation at Tyr424 by [this gene product] [KEA, PhosphoSite, SIGNOR, phosphoELM; PMID 9169454]
- Phosphorylation at Ser434 by [this gene product] [HPRD, KEA, PhosphoSite, phosphoELM; PMID 9155023]
- Phosphorylation at Ser441 by [this gene product] [HPRD, KEA, PhosphoSite, phosphoELM; PMID 9155023, 9169454]
- Phosphorylation at Tyr449 by [this gene product] [HPRD, KEA, PhosphoSite, phosphoELM; PMID 9169454]
- Binding partners, no direction known: APP [HINT, InnateDB; PMID 21244100, 21832049]; EPS8 [Cui2007, Wang]; ID3 [Cui2007, Wang]; MARCHF7 [BioGRID, HINT; PMID 29794480, 33961781, 34591642]; PTPN6 [Cui2007, Wang]; SPARC [InnateDB, NetPath; PMID 15034927]

Intercellular roles and location: adhesion, cell adhesion, cell surface, extracellular, intracellular, plasma membrane, plasma membrane transmembrane, receptor, secreted, transmembrane, transmembrane predicted
SIGNOR pathways: COVID-19 Causal Network; Fibrosis; GPCR_HCC; Hepatocellular Tumor; Multiple sclerosis; Pancreatic ductal adenocarcinoma (PDA); SARS-CoV FIBROSIS; TGF-beta Signaling; myCAF signaling in PDAC
NetPath pathways: Transforming growth factor beta (TGF-beta) receptor
SignaLink pathways: Receptor tyrosine kinase; TGF

Target: TGFBR2
Identifier: P37173
Protein name: TGF-beta receptor type-2